Reaction: alpha-maltose (CHEBI:18167) + water (CHEBI:15377) => alpha-D-glucose (CHEBI:17925) + alpha-D-glucose (CHEBI:17925)

Mechanism proposal 1 (rating 3 of 3): This is a retaining beta-glycosyl hydrolase: (1) Saccharide binds in a "twisted-boat" conformation. (2) The beta-1,4 linkage is broken, leading to the formation of a transition state with a slight positive charge at the anomeric carbon, in a "half-chair" conformation, which develops a oxocarbenium-ion-like character. (3) An approach of the ionic species to the catalytic nucleophile leads to the formation of a covalent intermediate of inverted alpha-configuration in a so-called chair conformation. The aglycon is released and a water molecule diffuses into the vicinity of the acidic residue as a general base. (4) The covalent intermediate reactivates through an oxocarbenium-ion-like transition state. The general base abstracts a proton from the incoming water, which in turn carries out a nucleophilic attack on the C1 atom of the residual saccharide.
Step 1. 
References: (PMID:9452466); (PMID:8514770); (PMID:12023973); doi:10.1074/jbc.273.18.11134; (PMID:20552664)

Catalytic residues:
- Glu238 (Glu232 in PDB 1aq0 chain A, CATH 3.20.20.80): covalent catalysis
- Glu286 (Glu280 in PDB 1aq0 chain A, CATH 3.20.20.80): electrostatic stabiliser
- Lys289 (Lys283 in PDB 1aq0 chain A, CATH 3.20.20.80): electrostatic stabiliser
- Glu294 (Glu288 in PDB 1aq0 chain A, CATH 3.20.20.80): proton shuttle (general acid/base)

The enzyme is licheninase (glycosyl hydrolase 17 family) (EC 3.2.1.73), M-CSA entry 400. Reference protein:  (P12257) of Hordeum vulgare (Barley).
Functions in plant cell wall hydrolysis ((1->4)-beta-D-glucosidic linkages in beta-D-glucans containing (1->3)- and (1->4)-bonds) during mobilization of the endosperm in germinating grain or during the growth of vegetative tissues. This protein is involved in the pathway beta-D-glucan degradation, which is part of Glycan metabolism.
